wdr11 (ZFIN:ZDB-GENE-081107-28)
GO-CAM causal activity model. Organism: Danio rerio.

Annotated activities:
- wdr11 acts causally upstream of or within cilium assembly [mutant phenotype: PMID 29263200]
- wdr11 acts causally upstream of or within neural crest cell migration [mutant phenotype: PMID 29263200]
Other statements:
- wdr11 (located in axoneme) [direct assay: PMID 29263200]